# WRN-XRCC6-XRCC5 complex

Organism: Homo sapiens
Source: CORUM
Cell line: HeLa nuclear extract
Purification: coimmunoprecipitation; far western blotting
Reference: PMID 10783163

Ku complex interacts with and stimulates the Werner protein.

Subunits (3):
- WRN (WRN RecQ like helicase): Bifunctional 3'-5' exonuclease/ATP-dependent helicase WRN
- XRCC6 (X-ray repair cross complementing 6): X-ray repair cross-complementing protein 6
- XRCC5 (X-ray repair cross complementing 5): X-ray repair cross-complementing protein 5

Synonyms: KU70-KU86-Werner complex
Functions: DNA binding; nucleus; DNA repair; DNA damage response
Disease: Werner syndrome (=is the hallmark premature aging disorder in which affected humans appear older than their chronological age).
